N-acetyllactosaminide beta-1,6-N-acetylglucosaminyl-transferase, isoform A (gene GCNT2, UniProt Q8N0V5, HMDBP11751, locus 6p24.2); also called N-acetylglucosaminyltransferase, I-branching enzyme, IGNT

Organism: Homo sapiens
EC: 2.4.1.150
Specific function: Branching enzyme that converts linear into branched poly-N-acetyllactosaminoglycans. Introduces the blood group I antigen during embryonic development. It is closely associated with the development and maturation of erythroid cells. The expression of the blood group I antigen in erythrocytes is determined by isoform C.

Reactions:
Uridine diphosphate-N-acetylglucosamine + beta-D-galactosyl-1,4-N-acetyl-D-glucosaminyl-R = Uridine 5'-diphosphate + N-acetyl-beta-D-glucosaminyl-1,6-beta-D-galactosyl-1,4-N-acetyl-D-glucosaminyl-R (experimental data)
UDP-N-acetyl-D-glucosamine + nLc6Cer = UDP+ (experimental data; R06189)

Pathways:
Glycosphingolipid biosynthesis - lacto and neolacto series (map00601); protein glycosylation

Associated metabolites:
Uridine diphosphate-N-acetylglucosamine; Uridine 5'-diphosphate

Gene Ontology:
Biological process: protein glycosylation
Cellular component: integral to membrane; Golgi membrane
Molecular function: N-acetyllactosaminide beta-1,6-N-acetylglucosaminyltransferase activity